EC 3.2.1.26: beta-fructofuranosidase (BRENDA) (part 5 of 22)
Reaction: raffinose + H2O = beta-D-fructofuranose + 6-O alpha-D-galactopyranosyl-alpha-D-glucopyranose

Substrates and products (continued):
- sucrose + H2O -> D-fructose + D-glucose; further papers [Chen 1996, Quiroga 1995, Cuezzo de Gines 2000, Liebl 1998, Chavez 1997, Moriguchi 1991, Tang 1996, Madamwar 1988, Legler 1993, Weil 1990, Obenland 1993, Hayashi 1992, Miller 1994, Batta 1991, Rojo 1998, Chen 1992, Combes 1984, De Aguiar Oliveira 1995, De la Vega 1991, Tanaka 1998, Zarate 1996, Asthir 1997, Nadkarni 1993, Rubio 1995, De Rezende 1999]
- sucrose + H2O -> D-fructose + D-glucose; further papers [Hradil 1981b, Hussain 2009, Kocal 2008, Canam 2008, Alvaro-Benito 2010, Cortes-Romero 2012, Kumari 2013, Arez 2014, Deryabin 2014, Khandekar 2014, Srinivas 2014, Yao 2014, Gao 2014, Wang 2013b, Du 2013]
- sucrose + H2O -> D-fructose + D-glucose (100 mM sucrose, 1 mg/ml mitochondria, room temperature (22-25°C), 300 mM mannitol + 10 mM morpholinepropanesulfonic acid buffer, pH 7.4, no enzyme activity with maltose or raffinose); Helianthus tuberosus [Szarka 2008]
- sucrose + H2O -> D-fructose + D-glucose (100 mM sucrose, 10 min, 55 degrees Celsius, 50 mM sodium acetate buffer, pH 4.5); Cyberlindnera jadinii [Gangadhara 2008]
- sucrose + H2O -> D-fructose + D-glucose (37 degrees Celsius, 0.1 M sodium acetate, pH 5, no hydrolysis of cellobiose, maltose, lactose, inulin); Bambusa oldhamii [Chen 2009]
- sucrose + H2O -> D-fructose + D-glucose (50 mM MES-buffer, pH 5.6, 20 min, 28°C; product: at sucrose concentrations higher than 100 mM distinct but small amount of 1-kestose is found as transglycosylation product); Allium cepa [Altenbach 2009]
- sucrose + H2O -> D-fructose + D-glucose (alkaline invertase is highly specific for sucrose, neutral invertase also hydrolyzes raffinose and stachyose); Daucus carota [Lee 1996]
- sucrose + H2O -> D-fructose + D-glucose (best substrate); Saccharomyces cerevisiae, Aspergillus terreus [Sainz-Polo 2013, Giraldo 2014]
- sucrose + H2O -> D-fructose + D-glucose (hydrolytic activity toward sucrose is approximately 10times higher than toward raffinose); Eremothecium gossypii, Eremothecium gossypii ATCC 10895 [Aguiar 2014]
- sucrose + H2O -> D-fructose + D-glucose (product: beta-D-fructofuranose); Cyberlindnera jadinii, Saccharomyces cerevisiae [Shiomi 1988a, Goldstein 1975]
- sucrose + H2O -> D-glucose + D-fructose; Arthrobacter globiformis, Arthrobacter globiformis IFO 3062, Bambusa oldhamii, Solanum lycopersicum, Nicotiana tabacum, Saccharomyces cerevisiae, Aspergillus niger, Aspergillus oryzae, Aureobasidium pullulans, Aspergillus oryzae IPT-301, Aureobasidium pullulans IPT-329, Rumex dentatus, Aspergillus ochraceus, Fusarium solani, Schwanniomyces occidentalis, Aspergillus japonicus, Aspergillus japonicus JN19, Arabidopsis thaliana, Saccharomyces cerevisiae GCB-IV [Win 2004, Hsieh 2006, Stano 2004, Hothorn 2006, Mirzarakhmetova 2006, Fernandez 2007, ul-Haq 2007, Basu 2008, Huang 2008, Guimaraes 2007, Goosen 2007, Bhatti 2006, Yoshikawa 2007, Alvaro-Benito 2007, Wang 2006, Lammens 2008, Ali 2007, Schaarschmidt 2007, Andjelkovic 2010]
- sucrose + H2O -> D-glucose + D-fructose (5 mM sucrose, 50 mM Na-acetate, pH 5.2, and 0.02% Na-azide, 30°C, 60 min); Cichorium intybus [Kusch 2009]
- sucrose + H2O -> D-glucose + D-fructose (best substrate); Thermotoga maritima [Alberto 2006]
- sucrose + H2O -> D-glucose + D-fructose (isozymes IT I and IT II); Phyllostachys edulis [Liu 2006]
- sucrose + H2O -> D-glucose + D-fructose (low activity); Bifidobacterium animalis subsp. lactis [Janer 2004]
- sucrose + H2O -> D-glucose + D-fructose (preferred substrate); Portulaca oleracea [Abdou 2004]
- sucrose + H2O -> D-glucose + D-fructose (preferred substrate, recombinant isozyme lbbetafruct2); Ipomoea batatas [Wang 2005]
- sucrose + H2O -> D-glucose + D-fructose (preferred substrate, recombinant isozyme lbbetafruct3); Ipomoea batatas [Wang 2005]
- sucrose + H2O -> D-glucose + D-fructose (sucrose is the only substrate); Uromyces viciae-fabae [Voegele 2006]
- sucrose + H2O -> fructose + alpha-D-glucose; [Candida] sake, Goffeauzyma gilvescens [Yuivar 2017]
- sucrose + H2O -> fructose + glucose; Solanum lycopersicum [Tauzin 2014]
- sucrose + H2O 1% sucrose, 50 mM potassium phosphate, pH 7, 37 degrees Celsius, 30 min; products: D-fructose + D-glucose; Oryza sativa [Jia 2008]
- sucrose + H2O => D-glucose + D-fructose; Malus domestica [Pan 2006]
- sucrose + H2O involved in root cell development and reproductivity in rice; products: D-fructose + D-glucose; Oryza sativa [Jia 2008]
- sucrose + lactose -> lactosucrose (transfructosylation mechanism of an ordered bi-bi type in which sucrose is bound first to the enzyme and lactosucrose is released last); Arthrobacter sp., Arthrobacter sp. K-1 [Pilgrim 2001]
- sucrose -> beta-D-fructose + alpha-D-glucose; Vigna radiata, Leishmania major [Yun 2002, Belaz 2015]
- sucrose -> beta-D-fructose + alpha-D-glucose (INVA(AOX1) and INVB(AOX1) are highly active at sucrose concentrations of up to 400 and 300 mM, respectively. The tolerance to sucrose decreases to 300 mM for D-INVA(AOX1)); Zymomonas mobilis, Zymomonas mobilis CDBB-B603 [Perez de los Santos 2016]
- sucrose -> fructooligosaccharides + glucose; Aspergillus niger [Hirayama 1989]
- sucrose -> fructooligosaccharides + glucose (product: converts sucrose to 61.2% fructooligosaccharides with a 50% concentration of sucrose as substrate, fructosyltransferase activity); Aureobasidium pullulans [De Aguiar Oliveira 1995]
- trehalose + H2O -> ? (8.0% of the activity with sucrose); Nicotiana tabacum, Nicotiana tabacum L. c.v. BY-2 [Nakamura 1988]
- trehalose + H2O -> ? (slow hydrolysis); Lilium longiflorum [Miller 1994]

Metals and ions:
- the enzyme is not affected by 1 mM Mn2+; Bifidobacterium animalis subsp. lactis [Janer 2004]
- the presence of Mg2+, Zn2+, MoO42-, and WO42- causes no significant effect on invertase activity at 1 mM; Zygosaccharomyces bailii [Arez 2014]
- arsenate (or phosphate is required); Corynebacterium glutamicum [Yamamoto 1986]
- Ba2+ (1 mM enhances the extracellular activity about 154%, and enhances the intracellular activity about 202%); Paecilomyces variotii [Giraldo 2012]
- Ba2+ (136% activity at 1 mM); Aspergillus terreus [Giraldo 2014]
- Ba2+ (20% stimulation of activity at 1 mM); Aspergillus ochraceus [Guimaraes 2007]
- Ba2+ (50% increased activity at 1 mM); Fusarium solani [Bhatti 2006]
- Ba2+ (about 140% activity at 1 mM); Zygosaccharomyces bailii [Arez 2014]
- Ba2+ (activates); Carica papaya [Lopez 1988]
- Ca2+ (145% activity at 10 mM); Aspergillus terreus [Giraldo 2014]
- Ca2+ (5 mM, 3.4fold stimulation); Rhodotorula glutinis [Rubio 2002]
- Ca2+ (about 175% activity at 1 mM); Zygosaccharomyces bailii [Arez 2014]
- Co2+ (168% activity at 1 mM); Aspergillus terreus [Giraldo 2014]
- Co2+ (5 mM, 1.7fold stimulation); Rhodotorula glutinis [Rubio 2002]
- Co2+ (69% increased activity at 1 mM); Fusarium solani [Bhatti 2006]
- Co2+ (about 130% activity at 1 mM); Zygosaccharomyces bailii [Arez 2014]
- Co2+ (activates); Lilium auratum [Singh 1984]
- Cu(NO3)2 (0.001-1 mM stimulates); Phytophthora megasperma [West 1980]
- Cu2+ (120% increased activity at 1 mM); Fusarium solani [Bhatti 2006]
- Cu2+ (5 mM, 2fold stimulation); Rhodotorula glutinis [Rubio 2002]
- Cu2+ (about 120% activity at 1 mM); Zygosaccharomyces bailii [Arez 2014]
- Fe2+ (5 mM, 2.4fold stimulation); Rhodotorula glutinis [Rubio 2002]
- Fe3+ (117% activity at 1 mM); Aspergillus terreus [Giraldo 2014]
- Fe3+ (about 110% activity at 1 mM); Zygosaccharomyces bailii [Arez 2014]
- K+ (124% activity at 1 mM); Aspergillus terreus [Giraldo 2014]
- K+ (20% increased activity at 1 mM); Fusarium solani [Bhatti 2006]
- K4Fe(CN)6 (0.1 M, activates); Solanum lycopersicum [Nakagawa 1971]
- K4Fe(CN)6 (activates enzyme embedded within a polyacrylamide gel, no effect on CM-cellulose-bound enzyme); Solanum lycopersicum [Nakagawa 1975]
- KCN (activates); Corynebacterium glutamicum [Yamamoto 1986]
- Mg2+ (1 mM enhances the extracellular activity about 180%); Paecilomyces variotii [Giraldo 2012]
- Mg2+ (1 mM, activation of invertase activity to 115% of control); Bifidobacterium longum subsp. infantis [Warchol 2002]
- Mg2+ (105% increased activity at 1 mM); Fusarium solani [Bhatti 2006]
- Mg2+ (161% activity at 1 mM); Aspergillus terreus [Giraldo 2014]
- Mg2+ (5 mM, 3.5fold stimulation); Rhodotorula glutinis [Rubio 2002]
- Mg2+ (50% stimulation of activity at 1 mM); Aspergillus ochraceus [Guimaraes 2007]
- Mg2+ (activates); Carica papaya [Lopez 1988]
- Mn2+ (1 mM enhances the intracellular activity about 317%); Paecilomyces variotii [Giraldo 2012]
- Mn2+ (261% activity at 1 mM); Aspergillus terreus [Giraldo 2014]
- Mn2+ (57% stimulation of activity at 1 mM); Aspergillus ochraceus [Guimaraes 2007]
- Mn2+ (about 190% activity at 1 mM); Zygosaccharomyces bailii [Arez 2014]
- Mn2+ (activates); Aspergillus ochraceus [Ghosh 2001]
- Mn2+ (the invertase activity increases by 80% (INVAAOX1) and by 20% (INVBAOX1) in the presence of Mn2+ at 1 mM and 5 mM, respectively); Zymomonas mobilis [Perez de los Santos 2016]
- Na+ (35% stimulation of activity at 1 mM); Aspergillus ochraceus [Guimaraes 2007]
- Na+ (5 mM, 2fold stimulation); Rhodotorula glutinis [Rubio 2002]
- Na+ (60% increased activity at 1 mM); Fusarium solani [Bhatti 2006]
- Na+ (activation); Aspergillus fumigatus, Penicillium brevicompactum [Uma 2010]
- NaN3 (activates); Corynebacterium glutamicum [Yamamoto 1986]
- phosphate (or arsenate is required); Corynebacterium glutamicum [Yamamoto 1986]
- Sr2+ (activates); Carica papaya [Lopez 1988]
- Zn2+ (126% activity at 1 mM); Aspergillus terreus [Giraldo 2014]

References:
[Shiomi 1988a] Shiomi, N.; Onodera, S. beta-Configuration of D-fructofuranose released by action of invertases on sucrose (1988), Agric. Biol. Chem., 52, 2347-2348.
[Goldstein 1975] Goldstein, A.; Lampen, J.O. beta-D-Fructofuranoside fructohydrolase from yeast (1975), Methods Enzymol., 42C, 504-511.
[Lopez 1988] Lopez, M.E.; Vattuone, M.A.; Sampietro, A.R. Partial purification and properties of invertase from Carica papaya fruits (1988), Phytochemistry, 27, 3077-3081.
[Hirayama 1989] Hirayama, M.; Sumi, N.; Hidaka, H. Purification and properties of a fructooligosacharide-producing beta-fructofuranosidase from Aspergillus niger ATCC 20611 (1989), Agric. Biol. Chem., 53, 667-673.
[Nakagawa 1971] Nakagawa, H.; Kawasaki, Y.; Ogura, N.; Takehana, H. Purification and some properties of two types of beta-fructofuranosidase from tomato fruit (1971), Agric. Biol. Chem., 36, 18-26.
[Singh 1984] Singh, M.B.; Knox, R.B. Invertases of lilium pollen. Characterization and activity during in vitro germination (1984), Plant Physiol., 74, 510-515.
[Nakagawa 1975] Nakagawa, H.; Arao, T.; Matsuzawa, T.; Ito, S.; Ogura, N.; Takehana, H. Comparison of the properties of tomato beta-fructofuranosidase embedded within a polyacrylamide gel and adsorbed on CM-cellulose (1975), Agric. Biol. Chem., 39, 1-5.
[Nakamura 1988] Nakamura, M.; Hagimori, M.; Matsumoto, T. Purification and characterization of acid invertase from cultured tobacco cells (1988), Agric. Biol. Chem., 52, 3157-3158.
[Yamamoto 1986] Yamamoto, K.; Kitamoto, Y.; Ohata, N.; Isshiki, S.; Ichikawa, Y. Purification and properties of invertase from a glutamate-producing bacterium (1986), J. Ferment. Technol., 64, 285-291.
[West 1980] West, C.; Wade, M.; McMillan III, C.; Albersheim, P. Purification and properties of invertases extractable from Phytophthora megasperma var. sojae mycelia (1980), Arch. Biochem. Biophys., 201, 25-35.
[Chen 1996] Chen, J.; Saxton, J.; Hemming, F.W.; Peberdy, J.F. Purification and partial characterization of the high and low molecular weight (S- and F-form) of invertase secreted by Aspergillus nidulans (1996), Biochim. Biophys. Acta, 1296, 207-218.
[Quiroga 1995] Quiroga, E.N.; Vattuone, M.A.; Sampietro, A.R. Purification and characterization of the invertase from Pycnoporus sanguineus (1995), Biochim. Biophys. Acta, 1251, 75-80.
[Cuezzo de Gines 2000] Cuezzo de Gines, S.; Maldonado, M.C.; Font de Valdez, G. Purification and characterization of invertase from Lactobacillus reuteri CRL 1100 (2000), Curr. Microbiol., 40, 181-184.
[Liebl 1998] Liebl, W.; Brem, D.; Gotschlich, A. Analysis of the gene for beta-fructosidase (invertase, inulinase) of the hyperthermophilic bacterium Thermotoga maritima, and characterization of the enzyme expressed in Escherichia coli (1998), Appl. Microbiol. Biotechnol., 50, 55-64.
[Chavez 1997] Chavez, F.P.; Rodriguez, L.; Diaz, J.; Delgado, J.M.; Cremata, J.A. Purification and characterization of an invertase from Candida utilis: comparison with natural and recombinant yeast invertases (1997), J. Biotechnol., 53, 67-74.
[Lee 1996] Lee, H.S.; Sturm, A. Purification and characterization of neutral and alkaline invertase from carrot (1996), Plant Physiol., 112, 1513-1522.
[Moriguchi 1991] Moriguchi, T.; Sanada, T.; Yamaki, S. Properties of acid invertase purified from peach fruits (1991), Phytochemistry, 30, 95-97.
[Tang 1996] Tang, X.; Ruffner, H.P.; Scholes, J.D.; Rolfe, S.A. Purification and characterisation of soluble invertases from leaves of Arabidopsis thaliana (1996), Planta, 198, 17-23.
[Madamwar 1988] Madamwar, D.B.; Bhatt, J.P.; Ray, R.M. Activation and stabilization of invertase entrapped into reversed micelles of sodium lauryl sulfate and sodium tauroglycocholate in organic solvents (1988), Enzyme Microb. Technol., 10, 302-305.
[Legler 1993] Legler, G.; Korth, A.; Berger, A.; Ekhart, C.; Gradnig, G.; Stutz, A.E. 2,5-Dideoxy-2,5-imino-D-mannitol and -D-glucitol. Two-step bio-organic syntheses from 5-azido-5-deoxy-D-glucofuranose and -L-idofuranose; evaluation as glucosidase inhibitors and application in affinity purification and characterisation of invertase from yeast (1993), Carbohydr. Res., 250, 67-77.
[Weil 1990] Weil, M.; Rausch, T. Cell wall invertase in tobacco crown gall cells. Enzyme properties and regulation by auxin (1990), Plant Physiol., 94, 1575-1581.
[Obenland 1993] Obenland, D.M.; Simmen, U.; Boller, T.; Wiemken, A. Purification and characterization of three soluble invertases from barley (Hordeum vulgare L.) leaves (1993), Plant Physiol., 101, 1331-1339.
[Hayashi 1992] Hayashi, S.; Shimokawa, Y.; Tubouchi, M.; Takasaki, Y.; Imada, K. Properties of the deglycosylated beta-fructofuranosidase P-2 from Aureobasidium sp. ATCC 20524 (1992), J. Ind. Microbiol., 10, 191-194.
[Miller 1994] Miller, W.B.; Ranwala, A.P. Characterization and localization of three soluble invertase forms from Lilium longiflorum flower buds (1994), Physiol. Plant., 92, 247-253.
[Batta 1991] Batta, S.K.; Singh, J.; Sharma, K.P.; Singh, R. Kinetic properties and inhibition of soluble acid invertase from sugarcane juice (1991), Plant Physiol. Biochem., 29, 415-419.
[Rojo 1998] Rojo, H.P.; Quiroga, E.N.; Vattuone, M.A.; Sampietro, A.R. Nicotiana glauca invertase: characterization and effects of endogenous alkaloids (1998), Phytochemistry, 49, 965-969.
[Chen 1992] Chen, J.Q.; Black, C.C. Biochemical and immunological properties of alkaline invertase isolated from sprouting soybean hypocotyls (1992), Arch. Biochem. Biophys., 295, 61-69.
[Combes 1984] Combes, D.; Monsan, P. Enzyme activity and stability: comparison of invertase behavior in water or D2O as solvent (1984), Eur. Congr. Biotechnol., 1, 233-237.
[De Aguiar Oliveira 1995] De Aguiar Oliveira, I.M.; Park, Y.K. Screening of beta-fructofuranosidase producing microorganisms for production of fructooligosaccharides and studies of some enzyme properties (1995), Rev. Microbiol., 26, 125-129.
[De la Vega 1991] De la Vega, M.G.; Cejudo, F.J.; Paneque, A. Purification and properties of an extracellular invertase from Azotobacter chroococcum (1991), Enzyme Microb. Technol., 13, 267-271.
[Tanaka 1998] Tanaka, N.; Ohuchi, N.; Mukai, Y.; Osaka, Y.; Ohtani, Y.; Tabuchi, M.; Bhuiyan, M.S.A.; Fukui, H.; Harashima, S.; Takegawa, K. Isolation and characterization of an invertase and its repressor genes from Schizosaccharomyces pombe (1998), Biochem. Biophys. Res. Commun., 245, 246-253.
[Zarate 1996] Zarate, V.; Belda, F. Characterization of the heterologous invertase produced by Schizosaccharomyces cerevisiae (1996), J. Appl. Bacteriol., 80, 45-52.
[Asthir 1997] Asthir, B.; Singh, R. Purification and characterization of neutral invertase from chickpea nodules (1997), Indian J. Biochem. Biophys., 24, 529-534.
[Nadkarni 1993] Nadkarni, M.A.; Pandey, V.N.; Pradhan, D.S. An invertase with unusual properties secreted by sucrose-grown cells of Corynebacterium murisepticum (1993), Indian J. Biochem. Biophys., 30, 156-159.
[Rubio 1995] Rubio, M.C.; Maldonado, M.C. Purification and characterization of invertase from Aspergillus niger (1995), Curr. Microbiol., 31, 80-83.
[De Rezende 1999] De Rezende, S.T.; Felix, C.R. Production and characterization of raffinose-hydrolysing and invertase activities of Aspergillus fumigatus (1999), Folia Microbiol. (Praha), 44, 191-195.
[Hradil 1981b] Hradil, J.; Svec, F. Inversion of sucrose in a continuous process with beta-D-fructofuranosidase (invertase) immobilized on bead DEAHP-cellulose (1981), Enzyme Microb. Technol., 3, 336-340.
[Pilgrim 2001] Pilgrim, A.; Kawase, M.; Ohashi, M.; Fujita, K.; Murakami, K.; Hashimoto, K. Reaction kinetics and modeling of the enzyme-catalyzed production of lactosucrose using beta-fructofuranosidase from Arthrobacter sp. K-1 (2001), Biosci. Biotechnol. Biochem., 65, 758-765.
[Ghosh 2001] Ghosh, K.; Dhar, A.; Samanta, T.B. Purification and characterization of an invertase produced by Aspergillus ochraceus TS (2001), Indian J. Biochem. Biophys., 38, 180-185.
[Warchol 2002] Warchol, M.; Perrin, S.; Grill, J.P.; Schneider, F. Characterization of a purified beta-fructofuranosidase from Bifidobacterium infantis ATCC 15697 (2002), Lett. Appl. Microbiol., 35, 462-467.
[Rubio 2002] Rubio, M.C.; Runco, R.; Navarro, A.R. Invertase from a strain of Rhodotorula glutinis (2002), Phytochemistry, 61, 605-609.
[Yun 2002] Yun, H.S.; Yoon, I.S.; Kang, B.G. Rapid repression of vacuolar invertase in mungbean hypocotyl segments and regulation by sucrose, auxin and light (2002), Plant Growth Regul., 38, 181-189.
[Alberto 2006] Alberto, F.; Jordi, E.; Henrissat, B.; Czjzek, M. Crystal structure of inactivated Thermotoga maritima invertase in complex with the trisaccharide substrate raffinose (2006), Biochem. J., 395, 457-462.
[Win 2004] Win, T.T.; Isono, N.; Kusnadi, Y.; Watanabe, K.; Obae, K.; Ito, H.; Matsui, H. Enzymatic synthesis of two novel non-reducing oligosaccharides using transfructosylation activity with beta-fructofuranosidase from Arthrobacter globiformis (2004), Biotechnol. Lett., 26, 499-503.
[Abdou 2004] Abdou, H.M. Purification and properties of invertase from Portulaca oleracea plant (2004), Egypt. J. Biotechnol., 16, 317-330.
[Liu 2006] Liu, C.; Huang, L.; Chang, C.; Sung, H. Purification and characterization of soluble invertases from suspension-cultured bamboo (Bambusa edulis) cells (2006), Food Chem., 96, 621-631.
[Wang 2005] Wang, L.T.; Wang, A.Y.; Hsieh, C.W.; Chen, C.Y.; Sung, H.Y. Vacuolar invertases in sweet potato: molecular cloning, characterization, and analysis of gene expression (2005), J. Agric. Food Chem., 53, 3672-3678.
[Hsieh 2006] Hsieh, C.W.; Liu, L.K.; Yeh, S.H.; Chen, C.F.; Lin, H.I.; Sung, H.Y.; Wang, A.Y. Molecular cloning and functional identification of invertase isozymes from green bamboo Bambusa oldhamii (2006), J. Agric. Food Chem., 54, 3101-3107.
[Stano 2004] Stano, J.; Micieta, K.; Tintemann, H.; Kovacs, P. Identification and determination of invertase secreted by tomato cells (2004), Pharmazie, 59, 323-324.
[Janer 2004] Janer, C.; Rohr, L.M.; Pelaez, C.; Laloi, M.; Cleusix, V.; Requena, T.; Meile, L. Hydrolysis of oligofructoses by the recombinant beta-fructofuranosidase from Bifidobacterium lactis (2004), Syst. Appl. Microbiol., 27, 279-285.
[Hothorn 2006] Hothorn, M.; Scheffzek, K. Multiple crystal forms of the cell-wall invertase inhibitor from tobacco support high conformational rigidity over a broad pH range (2006), Acta Crystallogr. Sect. D, 62, 665-670.
[Mirzarakhmetova 2006] Mirzarakhmetova, D.T.; Rakhimov, M.M.; Abdurazakova, S.K.; Akhmedova, Z.R. Enzymatic conversion of invertase substrates in a water-organic medium (2006), Appl. Biochem. Microbiol., 42, 150-155.
[Fernandez 2007] Fernandez, R.C.; Ottoni, C.A.; da Silva, E.S.; Matsubara, R.M.; Carter, J.M.; Magossi, L.R.; Wada, M.A.; de Andrade Rodrigues, M.F.; Maresma, B.G.; Maiorano, A.E. Screening of beta-fructofuranosidase-producing microorganisms and effect of pH and temperature on enzymatic rate (2007), Appl. Microbiol. Biotechnol., 75, 87-93.
[ul-Haq 2007] ul-Haq, I.; Ali, S.; Aslam, A.; Qadeer, M.A. Characterization of a Saccharomyces cerevisiae mutant with enhanced production of beta -D-fructofuranosidase (2007), Bioresour. Technol., 99, 7-12.
[Basu 2008] Basu, A.; Chaudhuri, P.; Malakar, D.; Ghosh, A.K. Co-purification of glucanase with acid trehalase-invertase aggregate in Saccharomyces cerevisiae (2008), Biotechnol. Lett., 30, 299-304.
[Huang 2008] Huang, Y.; Xiong, Z.T.; Dai, L.P.; Gao, J.Q. Effect of Cu stress on the invertase activity and root growth in two populations of Rumex dentatus L. with different Cu tolerance (2008), Environ. Toxicol., 23, 443-450.
[Guimaraes 2007] Guimaraes, L.H.; Terenzi, H.F.; Polizeli, M.d.; Jorge, J.A. Production and characterization of a thermostable extracellular beta-D-fructofuranosidase produced by Aspergillus ochraceus with agroindustrial residues as carbon sources (2007), Enzyme Microb. Technol., 42, 52-57.
[Goosen 2007] Goosen, C.; Yuan, X.L.; van Munster, J.M.; Ram, A.F.; van der Maarel, M.J.; Dijkhuizen, L. Molecular and biochemical characterization of a novel intracellular invertase from Aspergillus niger with transfructosylating activity (2007), Eukaryot. Cell, 6, 674-681.
[Bhatti 2006] Bhatti, H.N.; Asgher, M.; Abbas, A.; Nawaz, R.; Sheikh, M.A. Studies on kinetics and thermostability of a novel acid invertase from Fusarium solani (2006), J. Agric. Food Chem., 54, 4617-4623.
[Yoshikawa 2007] Yoshikawa, J.; Amachi, S.; Shinoyama, H.; Fujii, T. Purification and some properties of beta-fructofuranosidase I formed by Aureobasidium pullulans DSM 2404 (2007), J. Biosci. Bioeng., 103, 491-493.
[Alvaro-Benito 2007] Alvaro-Benito, M.; de Abreu, M.; Fernandez-Arrojo, L.; Plou, F.J.; Jimenez-Barbero, J.; Ballesteros, A.; Polaina, J.; Fernandez-Lobato, M. Characterization of a beta-fructofuranosidase from Schwanniomyces occidentalis with transfructosylating activity yielding the prebiotic 6-kestose (2007), J. Biotechnol., 132, 75-81.
[Wang 2006] Wang, L.; Zhou, H. ISOLATION AND IDENTIFICATION OF A NOVEL ASPERGILLUS JAPONICUS JN19 PRODUCING ?-FRUCTOFURANOSIDASE AND CHARACTERIZATION OF THE ENZYME (2006), J. Food Biochem., 30, 641-658.
[Pan 2006] Pan, Q.; Yu, X.; Zhang, N.; Zou, X.; Peng, C.; Wang, X.; Zou, K.; Zhang, D. Activity, but not expression, of soluble and cell wall-bound acid invertases is induced by abscisic acid in developing apple fruit (2006), J. Integr. Plant Biol., 48, 536-549.
[Lammens 2008] Lammens, W.; Le Roy, K.; Van Laere, A.; Rabijns, A.; Van den Ende, W. Crystal structures of Arabidopsis thaliana cell-wall invertase mutants in complex with sucrose (2008), J. Mol. Biol., 377, 378-385.
[Ali 2007] Ali, S.; Haq, I. Kinetics of improved extracellular beta-D-fructofuranosidase fructohydrolase production by a derepressed Saccharomyces cerevisiae (2007), Lett. Appl. Microbiol., 45, 160-167.
[Voegele 2006] Voegele, R.T.; Wirsel, S.; Moell, U.; Lechner, M.; Mendgen, K. Cloning and characterization of a novel invertase from the obligate biotroph Uromyces fabae and analysis of expression patterns of host and pathogen invertases in the course of infection (2006), Mol. Plant Microbe Interact., 19, 625-634.
[Schaarschmidt 2007] Schaarschmidt, S.; Gonzalez, M.C.; Roitsch, T.; Strack, D.; Sonnewald, U.; Hause, B. Regulation of arbuscular mycorrhization by carbon. The symbiotic interaction cannot be improved by increased carbon availability accomplished by root-specifically enhanced invertase activity (2007), Plant Physiol., 143, 1827-1840.
[Kusch 2009] Kusch, U.; Harms, K.; Rausch, T.; Greiner, S. Inhibitors of plant invertases do not affect the structurally related enzymes of fructan metabolism (2009), New Phytol., 181, 601-612.
[Chen 2009] Chen, T.H.; Huang, Y.C.; Yang, C.S.; Yang, C.C.; Wang, A.Y.; Sung, H.Y. Insights into the catalytic properties of bamboo vacuolar invertase through mutational analysis of active site residues (2009), Phytochemistry, 70, 25-31.
[Altenbach 2009] Altenbach, D.; Rudino-Pinera, E.; Olvera, C.; Boller, T.; Wiemken, A.; Ritsema, T. An acceptor-substrate binding site determining glycosyl transfer emerges from mutant analysis of a plant vacuolar invertase and a fructosyltransferase (2009), Plant Mol. Biol., 69, 47-56.
[Hussain 2009] Hussain, A.; Rashid, M.H.; Perveen, R.; Ashraf, M. Purification, kinetic and thermodynamic characterization of soluble acid invertase from sugarcane (Saccharum officinarum L.) (2009), Plant Physiol. Biochem., 47, 188-194.
[Kocal 2008] Kocal, N.; Sonnewald, U.; Sonnewald, S. Cell wall-bound invertase limits sucrose export and is involved in symptom development and inhibition of photosynthesis during compatible interaction between tomato and Xanthomonas campestris pv vesicatoria (2008), Plant Physiol., 148, 1523-1536.
[Jia 2008] Jia, L.; Zhang, B.; Mao, C.; Li, J.; Wu, Y.; Wu, P.; Wu, Z. OsCYT-INV1 for alkaline/neutral invertase is involved in root cell development and reproductivity in rice (Oryza sativa L.) (2008), Planta, 228, 51-59.
[Szarka 2008] Szarka, A.; Horemans, N.; Passarella, S.; Tarcsay, A.; Orsi, F.; Salgo, A.; Banhegyi, G. Demonstration of an intramitochondrial invertase activity and the corresponding sugar transporters of the inner mitochondrial membrane in Jerusalem artichoke (Helianthus tuberosus L.) tubers (2008), Planta, 228, 765-775.
[Gangadhara 2008] Gangadhara, A.R.; Ramesh Kumar, P.; Prakash, V. Influence of polyols on the stability and kinetic parameters of invertase from Candida utilis: correlation with the conformational stability and activity (2008), Protein J., 27, 440-449.
[Canam 2008] Canam, T.; Mak, S.W.; Mansfield, S.D. Spatial and temporal expression profiling of cell-wall invertase genes during early development in hybrid poplar (2008), Tree Physiol., 28, 1059-1067.
[Andjelkovic 2010] Andjelkovic, U.; Picuric, S.; Vujcic, Z. Purification and characterisation of Saccharomyces cerevisiae external invertase isoforms (2010), Food Chem., 120, 799-804.
[Alvaro-Benito 2010] Alvaro-Benito, M.; Polo, A.; Gonzalez, B.; Fernandez-Lobato, M.; Sanz-Aparicio, J. Structural and kinetic analysis of Schwanniomyces occidentalis invertase reveals a new oligomerization pattern and the role of its supplementary domain in substrate binding (2010), J. Biol. Chem., 285, 13930-13941.
[Uma 2010] Uma, C.; Kumar, K. Purification and characterization of invertase from Aspergillus fumigatus and Penicillium brevicompactum (2010), Biosci. Biotechnol. Res. Asia, 7, 347-352.
[Giraldo 2012] Giraldo, M.; da Silva, T.; Salvato, F.; Terenzi, H.; Jorge, J.; Guimaraes, L. Thermostable invertases from Paecylomyces variotii produced under submerged and solid-state fermentation using agroindustrial residues (2012), World J. Microbiol. Biotechnol., 28, 463.
[Cortes-Romero 2012] Cortes-Romero, C.; Martinez-Hernandez, A.; Mellado-Mojica, E.; Lopez, M.G.; Simpson, J. Molecular and functional characterization of novel fructosyltransferases and invertases from Agave tequilana (2012), PLoS ONE, 7, e35878.
[Kumari 2013] Kumari, V.; Das, N. Vacuolar invertases in potato (Solanum tuberosum L.): Molecular cloning, characterization, sequence comparison, and analysis of gene expression in the cultivars (2013), Acta Physiol. Plant., 35, 2055-2068.
[Arez 2014] Arez, B.F.; Alves, L.; Paixao, S.M. Production and characterization of a novel yeast extracellular invertase activity towards improved dibenzothiophene biodesulfurization (2014), Appl. Biochem. Biotechnol., 174, 2048-2057.
[Tauzin 2014] Tauzin, A.S.; Sulzenbacher, G.; Lafond, M.; Desseaux, V.; Reca, I.B.; Perrier, J.; Bellincampi, D.; Fourquet, P.; Leveque, C.; Giardina, T. Functional characterization of a vacuolar invertase from Solanum lycopersicum: post-translational regulation by N-glycosylation and a proteinaceous inhibitor (2014), Biochimie, 101, 39-49.
[Deryabin 2014] Deryabin, A.; Berdichevets, I.; Burakhanova, E.; Trunova, T. Characteristics of extracellular invertase of Saccharomyces cerevisiae in heterologous expression of the suc2 gene in Solanum tuberosum plants (2014), Biol. Bull., 41, 24-30.
[Khandekar 2014] Khandekar, D.C.; Palai, T.; Agarwal, A.; Bhattacharya, P.K. Kinetics of sucrose conversion to fructo-oligosaccharides using enzyme (invertase) under free condition (2014), Bioprocess Biosyst. Eng., 37, 2529-2537.
[Srinivas 2014] Srinivas, S.; Tiku, P. Reaction kinetics of the invertase from yeast (S. cerevisiae) (2014), Food Biophys., 9, 179-183.
[Sainz-Polo 2013] Sainz-Polo, M.A.; Ramirez-Escudero, M.; Lafraya, A.; Gonzalez, B.; Marin-Navarro, J.; Polaina, J.; Sanz-Aparicio, J. Three-dimensional structure of Saccharomyces invertase: role of a non-catalytic domain in oligomerization and substrate specificity (2013), J. Biol. Chem., 288, 9755-9766.
[Aguiar 2014] Aguiar, T.Q.; Dinis, C.; Magalhaes, F.; Oliveira, C.; Wiebe, M.G.; Penttilae, M.; Domingues, L. Molecular and functional characterization of an invertase secreted by Ashbya gossypii (2014), Mol. Biotechnol., 56, 524-534.
[Yao 2014] Yao, Y.; Wu, X.H.; Geng, M.T.; Li, R.M.; Liu, J.; Hu, X.W.; Guo, J.C. Cloning, 3D modeling and expression analysis of three vacuolar invertase genes from cassava (Manihot esculenta Crantz) (2014), Molecules, 19, 6228-6245.
[Gao 2014] Gao, J.; van Kleeff, P.J.; Oecking, C.; Li, K.W.; Erban, A.; Kopka, J.; Hincha, D.K.; de Boer, A.H. Light modulated activity of root alkaline/neutral invertase involves the interaction with 14-3-3 proteins (2014), Plant J., 80, 785-796.
[Wang 2013b] Wang, L.; Liao, S.; Ruan, Y.L. Cell wall invertase as a regulator in determining sequential development of endosperm and embryo through glucose signaling early in seed development (2013), Plant Signal. Behav., 8, e22722.
[Du 2013] Du, L.; Pang, H.; Wang, Z.; Lu, J.; Wei, Y.; Huang, R. Characterization of an invertase with pH tolerance and truncation of its N-terminal to shift optimum activity toward neutral pH (2013), PLoS ONE, 8, e62306.
[Giraldo 2014] Giraldo, M.A.; Goncalves, H.B.; Furriel, R.d.o.s..P.; Jorge, J.A.; Guimaraes, L.H. Characterization of the co-purified invertase and beta-glucosidase of a multifunctional extract from Aspergillus terreus (2014), World J. Microbiol. Biotechnol., 30, 1501-1510.
[Belaz 2015] Belaz, S.; Rattier, T.; Lafite, P.; Moreau, P.; Routier, F.H.; Robert-Gangneux, F.; Gangneux, J.P.; Daniellou, R. Identification, biochemical characterization, and in-vivo expression of the intracellular invertase BfrA from the pathogenic parasite Leishmania major (2015), Carbohydr. Res., 415, 31-38 .
[Perez de los Santos 2016] Perez de los Santos, A.I.; Cayetano-Cruz, M.; Gutierrez-Anton, M.; Santiago-Hernandez, A.; Plascencia-Espinosa, M.; Farres, A.; Hidalgo-Lara, M.E. Improvement of catalytical properties of two invertases highly tolerant to sucrose after expression in Pichia pastoris. Effect of glycosylation on enzyme properties (2016), Enzyme Microb. Technol., 83, 48-56 .
[Yuivar 2017] Yuivar, Y.; Barahona, S.; Alcaino, J.; Cifuentes, V.; Baeza, M. Biochemical and thermodynamical characterization of glucose oxidase, invertase, and alkaline phosphatase secreted by antarctic yeasts (2017), Front. Mol. Biosci., 4, 86 .